Reaction: Rhodopsin <-> 11-cis-Retinal (SABIO-RK)
Pathways: Retinol metabolism
KEGG Reaction: R02904